POLD1 (polymerase (DNA directed), delta 1, catalytic subunit 125kDa)
Signalling relations curated in SPIKE. Organism: Homo sapiens.

- Member of: DNA Polymerase delta tetramer (complex)
- Interacts with: POLD3 (Y2H) [PMID 17145710]; FYN [PMID 17474147]; CHGB (IP) [PMID 16169070]; POLD2 (Y2H) [PMID 17145710]; GABARAPL2 (Y2H) [PMID 17145710, 17353931]; MTTP [PMID 17474147]; SLK [PMID 17474147]; PCNA (IP) [PMID 16189514, 19153658]; NCOA1 [PMID 17474147]; CEP126 (Y2H) [PMID 16169070, 17145710]; POLD4 (Y2H) [PMID 12403614, 17145710]; PTP4A3 (Y2H) [PMID 17145710, 17353931]; ABL1 [PMID 17474147]; GSTK1 (Y2H) [PMID 17145710, 17353931]; MAGEA6 (Y2H) [PMID 17145710, 17353931]; SRC [PMID 17474147]; ARF6 (Y2H) [PMID 17145710]; GRB2 [PMID 17474147]